Target: ZBED10P
Organism: Homo sapiens
Identifier: Q96FA7
Protein name: Putative protein ZBED10P

Regulation collected from pathway and interaction resources:
1. AR (Androgen receptor) regulates transcription of ZBED10P [HTRIdb; PMID 20610535]

Intercellular roles and location: intracellular